Organism: Homo sapiens
Source: PhosphoSitePlus regulatory sites

Modified sites with a known effect (1):
- S204 phosphorylation: AALRQLRsPRRAQAP | function: molecular association, regulation; intracellular localization | process: autophagy, induced | protein binding: LC3A (induced) | note: phosphorylation-resistant Rab4 S204Q mutation promotes autophagy ; S199 phosphorylation was required for the accumulation of rab4 in the cytosol of mitotic cells. | PMID 1425574; 24404161

Protein: RAB4A (RAB4A, member RAS oncogene family)
Protein type: G protein; G protein, monomeric; G protein, monomeric, Rab
UniProt: P20338
